Caption: Schematic representation of Gap1 endocytic pathways. During growth on non-preferred nitrogen sources (such as proline), Gap1 is stable and localized at the plasma membrane (PM). However, if a preferred N source is added (e.g., NH4+), Gap1 is rapidly internalized, which can be induced via two distinct pathways: (A) Activity independent-Gap1 endocytosis (induced by intracellular AAs). In this pathway, NH4+ is imported via Mep permeases and then converted to glutamate (the major N donor) by glutamate dehydrogenases (Gdh) enzymes. Glutamate, in turn, promotes an increase in the concentration of intracellular AAs, which activates the TORC1 signaling via the EGO complex. Once activated, TORC1 inhibits Npr1 kinase, by promoting its hyper-phosphorylation, and activates Sit4 phosphatase. Sit4 dephosphorylates Bul1/2 protein adaptors and, consequently, causes their dissociation with 14–3-3 proteins. Once free of the inhibitory action of 14-3-3 proteins, Bul1/2 are ubiquitylated by Rsp5 ubiquitin ligase. Lastly, the complex Bul1/2-Rsp5 triggers ubiquitylation of Gap1, causing its internalization and further degradation in the vacuole , (B) Activity dependent-Gap1 endocytosis (induced by extracellular AAs). In this pathway, internalization of Gap1 is dependent on substrate transport. AAs are imported through Gap1, which causes a transition of Gap1 from an OF to an IF conformation and exposes important residues that are further recognized by the ubiquitylation machinery (Bul1/2 and Rsp5) . Recent studies suggest that the influx of protons (H+) coupled to AAs import represents a general signal for the activation of TORC1 complex . AAs, amino acids; PM, plasma membrane; OF, outward-facing; IF, inward-facing; Ub, ubiquitylation; P, phosphorylation; NH4+, ammonium; H+, proton; ATP, adenosine-triphosphate; ADP, adenosine-diphosphate. Dashed lines represent predicted regulation; signals (+) and (−) represent activation and inhibition, respectively; upward- and downward-facing triangles represent increase and decrease of the substrate, respectively.
Paper: Endocytosis of nutrient transporters in fungi: The ART of connecting signaling and trafficking. Cláudia Barata-Antunes, et al. Comput Struct Biotechnol J. 2021;19:1713-1737. PMC8050425, Fig. 4
Pathway figure: Gap1 endocytic pathways
